muscarinic toxin 7
Rattus norvegicus, Comparative Toxicogenomics Database, MeSH C419876

Interactions in context:
- [muscarinic toxin 7 binds to and results in decreased activity of CHRM1 protein] inhibits the reaction [Amphetamine results in increased abundance of Nitric Oxide] (PMID 18991861)
- [muscarinic toxin 7 binds to and results in decreased activity of CHRM1 protein] inhibits the reaction [Amphetamine results in increased oxidation of Lipids] (PMID 18991861)
